Reaction: O2 + L-Ascorbate + alpha-N-Acetyl-Tyr-Val-Gly <-> H2O + Monodehydroascorbate + alpha-N-Acetyl-Tyr-Val-alpha-hydroxyglycine (SABIO-RK)

Bos taurus: peptidylglycine monooxygenase (EC 1.14.17.3), PAM (P10731). Source: Peptidyl-alpha-hydroxyglycine alpha-amidating lyase. Purification, characterization, and expression (PMID 1902227).
  alpha-N-Acetyl-Tyr-Val-Gly + L-Ascorbate + O2 => H2O + Monodehydroascorbate + alpha-N-Acetyl-Tyr-Val-alpha-hydroxyglycine; tissue pituitary gland; cofactor Cu2+; rate law Michaelis-Menten; 37 °C; Km(alpha-N-Acetyl-Tyr-Val-Gly) 1e-05 ± 2e-06 M, concentration(Cu2+) 5e-07 M, concentration(L-Ascorbate) 0.0005 M
Rattus norvegicus: peptidylglycine monooxygenase (EC 1.14.17.3), Pam (P14925). Source: Use of endoproteases to identify catalytic domains, linker regions, and functional interactions in soluble peptidylglycine alpha-amidating monooxygenase (PMID 8486658).
  L-Ascorbate + O2 + alpha-N-Acetyl-Tyr-Val-Gly => H2O + Monodehydroascorbate + alpha-N-Acetyl-Tyr-Val-alpha-hydroxyglycine; cofactor Cu2+; rate law Michaelis-Menten; recombinant; 37 °C; concentration(L-Ascorbate) 0.0005 M, concentration(alpha-N-Acetyl-Tyr-Val-Gly) 1.25e-06 to 4e-05 M, kcat/Km(alpha-N-Acetyl-Tyr-Val-Gly) 5e+05 M^-1 s^-1, concentration(unknown compound) 1.25e-06 mg/ml, concentration(Cu2+) 5e-07 M, Km(alpha-N-Acetyl-Tyr-Val-Gly) 1.4e-05 ± 4e-06 M, kcat 7 ± 1.6 s^-1
  L-Ascorbate + alpha-N-Acetyl-Tyr-Val-Gly + O2 => alpha-N-Acetyl-Tyr-Val-alpha-hydroxyglycine + H2O + Monodehydroascorbate; cofactor Cu2+; rate law Michaelis-Menten; recombinant; 37 °C; kcat/Km(alpha-N-Acetyl-Tyr-Val-Gly) 2e+06 M^-1 s^-1, kcat 16 ± 1 s^-1, Km(alpha-N-Acetyl-Tyr-Val-Gly) 8e-06 ± 5e-07 M, concentration(unknown compound) 1.25e-06 mg/ml, concentration(L-Ascorbate) 0.0005 M, concentration(alpha-N-Acetyl-Tyr-Val-Gly) 1.25e-06 to 4e-05 M, concentration(Cu2+) 5e-07 M
  L-Ascorbate + O2 + alpha-N-Acetyl-Tyr-Val-Gly => alpha-N-Acetyl-Tyr-Val-alpha-hydroxyglycine + Monodehydroascorbate + H2O; cofactor Cu2+; rate law Michaelis-Menten; recombinant; 37 °C; concentration(alpha-N-Acetyl-Tyr-Val-Gly) 1.25e-06 to 4e-05 M, concentration(L-Ascorbate) 0.0005 M, concentration(Cu2+) 5e-07 M, kcat/Km(alpha-N-Acetyl-Tyr-Val-Gly) 2e+06 M^-1 s^-1, Km(alpha-N-Acetyl-Tyr-Val-Gly) 9e-06 ± 1e-06 M, concentration(unknown compound) 1.25e-06 mg/ml, kcat 14 ± 5 s^-1
  O2 + alpha-N-Acetyl-Tyr-Val-Gly + L-Ascorbate => H2O + alpha-N-Acetyl-Tyr-Val-alpha-hydroxyglycine + Monodehydroascorbate; cofactor Cu2+; rate law Michaelis-Menten; recombinant; 37 °C; kcat/Km(alpha-N-Acetyl-Tyr-Val-Gly) 1.5e+06 M^-1 s^-1, concentration(alpha-N-Acetyl-Tyr-Val-Gly) 1.25e-06 to 4e-05 M, kcat 17 ± 2 s^-1, concentration(L-Ascorbate) 0.0005 M, concentration(Cu2+) 5e-07 M, Km(alpha-N-Acetyl-Tyr-Val-Gly) 1.1e-05 ± 2e-07 M, concentration(unknown compound) 1.25e-06 mg/ml
  L-Ascorbate + alpha-N-Acetyl-Tyr-Val-Gly + O2 => Monodehydroascorbate + alpha-N-Acetyl-Tyr-Val-alpha-hydroxyglycine + H2O; cofactor Cu2+; rate law Michaelis-Menten; recombinant; 37 °C; concentration(alpha-N-Acetyl-Tyr-Val-Gly) 1.25e-06 to 4e-05 M, concentration(Cu2+) 5e-07 M, kcat 4 ± 0.4 s^-1, kcat/Km(alpha-N-Acetyl-Tyr-Val-Gly) 2e+05 M^-1 s^-1, concentration(L-Ascorbate) 0.0005 M, Km(alpha-N-Acetyl-Tyr-Val-Gly) 1.8e-05 ± 6e-06 M, concentration(unknown compound) 1.25e-06 mg/ml